BTG1 - CAF1

Organism: Homo sapiens

Subunits
Chromatin assembly factor 1 subunit A (CHAF1A, UniProt Q13111). Core component of the CAF-1 complex, a complex thought to mediate chromatin assembly in DNA replication and DNA repair. Assembles histone octamers onto replicating DNA in vitro. CAF-1 performs the first step of the nucleosome assembly process, bringing newly synthesized histones H3 and H4 to replicating DNA; histones H2A/H2B can bind to this chromatin precursor subsequent to DNA replication to complete the histone octamer. CHAF1A binds to histones H3 and H4. It may play a role in heterochromatin maintenance in proliferating cells by bringing newly synthesized cbx proteins to heterochromatic DNA replication foci (By similarity).
Protein BTG1 (BTG1, UniProt P62324). Anti-proliferative protein.

Regulation
Protein BTG2 activates (+) BTG1 - CAF1